Phenolic phosphate
KEGG compound C02734
Also called: Phenylphosphate; Phenyl phosphate

## Properties
- Formula: C6H7O4P
- Exact mass: 174.0082
- Mol weight: 174.09

## Reactions
- Phenolic phosphate + CO2 + H2O <=> 4-Hydroxybenzoate + Orthophosphate (R05603, EC 4.1.1.123, 6.4.1.-)
- Phenol + ATP + H2O <=> Phenolic phosphate + AMP + Orthophosphate (R05625, EC 2.7.1.238, 2.7.9.-)

## Pathways
- Aminobenzoate degradation (map00627)
- Microbial metabolism in diverse environments (map01120)

## Cross-references
- CAS: 701-64-4
- PubChem: 5695
- PDB-CCD: HPS[PDBj]
- NIKKAJI: J32.914B
